MNXR174909: oligopeptide-transporting ATPase

Reaction: nostocyclopeptide A2 (MNXM1108412) [side 1] + H(+) (MNXM1) [side 1] + ADP (MNXM40333) [side 1] + phosphate (MNXM9) [side 1] = nostocyclopeptide A2 (MNXM1108412) [side 2] + ATP (MNXM3) [side 1] + H2O (WATER) [side 1]
Mass and charge balanced. Transport between compartments.
Compounds:
- nostocyclopeptide A2 (MNXM1108412; metacycM:CPD-10373), C40H54N8O9, charge 0, SMILES CC[C@H](C)[C@@H]1NC(=O)[C@@H](CCC(N)=O)NC(=O)CNC(=O)[C@H](CC2=CC=C(O)C=C2)/N=C\[C@H](CC2=CC=CC=C2)NC(=O)[C@@H]2C[C@H](C)CN2C(=O)[C@H](CO)NC1=O
- H(+) (MNXM1; mnx:PROTON), H, charge 1, SMILES [H+]
- ADP (MNXM40333; chebi:456216), C10H12N5O10P2, charge -3, SMILES NC1=NC=NC2=C1N=CN2[C@@H]1O[C@H](COP(=O)([O-])OP(=O)([O-])[O-])[C@@H](O)[C@H]1O
- phosphate (MNXM9; chebi:43474), HO4P, charge -2, SMILES [H]OP(=O)([O-])[O-]
- ATP (MNXM3; chebi:30616), C10H12N5O13P3, charge -4, SMILES NC1=NC=NC2=C1N=CN2[C@@H]1O[C@H](COP(=O)([O-])OP(=O)([O-])OP(=O)([O-])[O-])[C@@H](O)[C@H]1O
- H2O (WATER; mnx:WATER), H2O, charge 0, SMILES [H]O[H]
EC numbers: 3.6.3.23 (Transferred entry: 7.4.2.6)

The same reaction in each source database:
- ModelSEED rxn18596 (oligopeptide-transporting ATPase; 3.6.3.23-RXN.ce.metaexp.CPD-10373_CPD-10373; ATP phosphohydrolase (oligopeptide-importing); oligopeptide permease): H2O [inside] + ATP [inside] + Nostocyclopeptide A2 [outside] = ADP [inside] + Phosphate [inside] + H+ [inside] + Nostocyclopeptide A2 [inside]
